MNXR185498: reaction in the MetaNetX namespace

Reaction: 2 acetyl-CoA + CO2 + an oxidized electron-transfer flavoprotein + 2 NADPH = propanoyl-CoA + a reduced electron-transfer flavoprotein + 2 NADP(+) + glyoxylate + CoA
Not balanced or not checked.
Compounds:
- acetyl-CoA (MNXM1104266; chebi:57288), C23H34N7O17P3S, charge -4, SMILES CC(=O)SCCNC(=O)CCNC(=O)[C@H](O)C(C)(C)COP(=O)([O-])OP(=O)([O-])OC[C@H]1O[C@@H](N2C=NC3=C2N=CN=C3N)[C@H](O)[C@@H]1OP(=O)([O-])[O-]
- CO2 (MNXM13; chebi:16526), CO2, charge 0, SMILES O=C=O
- an oxidized electron-transfer flavoprotein (MNXM53428; metacycM:ETF-Oxidized), C13H10N4O2*, charge -1, SMILES [*]CN1C2=CC(C)=C(C)C=C2N=C2C(=O)[N-]C(=O)N=C21
- NADPH (MNXM738702; chebi:57783), C21H26N7O17P3, charge -4, SMILES NC(=O)C1=CN([C@@H]2O[C@H](COP(=O)([O-])OP(=O)([O-])OC[C@H]3O[C@@H](N4C=NC5=C4N=CN=C5N)[C@H](OP(=O)([O-])[O-])[C@@H]3O)[C@@H](O)[C@H]2O)C=CC1
- propanoyl-CoA (MNXM1364266; chebi:57392), C24H36N7O17P3S, charge -4, SMILES CCC(=O)SCCNC(=O)CCNC(=O)[C@H](O)C(C)(C)COP(=O)([O-])OP(=O)([O-])OC[C@H]1O[C@@H](N2C=NC3=C2N=CN=C3N)[C@H](O)[C@@H]1OP(=O)([O-])[O-]
- a reduced electron-transfer flavoprotein (MNXM2229; metacycM:ETF-Reduced), C13H13N4O2*, charge 0, SMILES [*]CN1C2=C(C=C(C)C(C)=C2)NC2=C1NC(=O)NC2=O
- NADP(+) (MNXM5; chebi:58349), C21H25N7O17P3, charge -3, SMILES NC(=O)C1=CC=C[N+]([C@@H]2O[C@H](COP(=O)([O-])OP(=O)([O-])OC[C@H]3O[C@@H](N4C=NC5=C4N=CN=C5N)[C@H](OP(=O)([O-])[O-])[C@@H]3O)[C@@H](O)[C@H]2O)=C1
- glyoxylate (MNXM69; chebi:36655), C2HO3, charge -1, SMILES O=CC(=O)[O-]
- CoA (MNXM727276; chebi:57287), C21H32N7O16P3S, charge -4, SMILES CC(C)(COP(=O)([O-])OP(=O)([O-])OC[C@H]1O[C@@H](N2C=NC3=C2N=CN=C3N)[C@H](O)[C@@H]1OP(=O)([O-])[O-])[C@@H](O)C(=O)NCCC(=O)NCCS

The same reaction in each source database:
- MetaCyc RXN-2802: 2 acetyl-CoA + an oxidized electron-transfer flavoprotein + 2 NADPH + CO2 + 2 H+ => glyoxylate + propanoyl-CoA + coenzyme A + a reduced electron-transfer flavoprotein + 2 NADP+
- ModelSEED rxn44035: 2 NADPH + CO2 + 2 Acetyl-CoA + 2 H+ + ETF-Oxidized = 2 NADP + CoA + Glyoxalate + Propionyl-CoA + ETF-Reduced
